DPA promotes hBMSCs osteogenic differentiation by miR-9-5p/ERK/ALP signaling pathway
DPA promotes hBMSCs osteogenic differentiation by miR-9-5p/ERK/ALP signaling pathway. Xiang Gao, et al. Int J Med Sci. 2022;19(13):1879-1887. PMC9682506, F7

Schematic illustration of potential signaling pathways associated with the osteogenic effects of DPA.

Candidate Homo sapiens genes, from OCR of the figure and alias matching: MAPK8, MAPK9, MAPK10, MAPK3, MAPK1, CRK, MAPK14, AIMP2, GRAP2, AHSA1, POLDIP2, MAPK11, MAPK12, MAPK13, BGLAP, SPP1, ALPP, ATHS, SLPI, CCL27, ATRNL1, PDLIM3, NAT10, ASRGL1
